Causal activity model. Organism: Mus musculus.

1. activity of Ndufs6 [PMID 33323934]
   is causally upstream of or within step 2 (stem cell division) [PMID 33323934]
2. stem cell division
   occurs in: mesenchymal stem cell [PMID 33323934]
3. activity of Ndufs6 [PMID 33323934]
   is causally upstream of or within mesenchymal stem cell differentiation [PMID 33323934]
4. activity of Ndufs6 [PMID 33323934]
   is causally upstream of or within step 5 (cellular senescence) [PMID 33323934]
5. cellular senescence
   occurs in: mesenchymal stem cell [PMID 33323934]
6. activity of Ndufs6 [PMID 33323934]
   is causally upstream of or within step 7 (DNA damage response, signal transduction by p53 class mediator) [PMID 33323934]
7. DNA damage response, signal transduction by p53 class mediator
   occurs in: mesenchymal stem cell [PMID 33323934]
8. activity of Ndufs6 [PMID 33323934]
   is causally upstream of or within mesenchymal stem cell proliferation [PMID 33323934]
9. activity of Ndufs6 [PMID 33323934]
   is causally upstream of or within step 10 (reactive oxygen species metabolic process) [PMID 33323934]
10. reactive oxygen species metabolic process
   occurs in: mitochondrion [PMID 33323934]
11. activity of Ndufs6 [PMID 33323934]
   is causally upstream of or within regulation of mitochondrial membrane potential [PMID 33323934]
12. activity of Ndufs6 [PMID 33323934]
   is causally upstream of or within step 13 (cell growth) [PMID 33323934]
13. cell growth
   occurs in: mesenchymal stem cell [PMID 33323934]
14. activity of Ndufs6 [PMID 33323934]
   is causally upstream of or within step 15 (reactive oxygen species metabolic process) [PMID 33323934]
15. reactive oxygen species metabolic process
   occurs in: mesenchymal stem cell [PMID 33323934]
16. activity of Ndufs6 [PMID 33323934]
   is causally upstream of or within gene expression [PMID 33323934]
Other statements:
- Ndufs6
- cell growth
- cellular senescence
- mesenchymal stem cell
- molecular_function

Gene products: Ndufs6

Model: Ndufs6 mouse PMID:33323934